# Lithium acetate
KEGG drug D08134
Also called: Quilonorm (TN)

## Properties
  Formula: C2H3O2. Li
  Exact mass: 66.0293
  Mol weight: 66.01

## Efficacy
  Antimanic

## Classification
  Anatomical Therapeutic Chemical (ATC) classification > N NERVOUS SYSTEM > N05 PSYCHOLEPTICS > N05A ANTIPSYCHOTICS > N05AN Lithium > N05AN01 Lithium

## Comment
  ATC code: N05AN01
  Chemical structure group: DG00903
  Product (DG00903): D00801<JP/US> D04749<US>

## Cross-references
  CAS: 546-89-4
  PubChem: 96024824
  ChEBI: 63045
  LigandBox: D08134
  J-GLOBAL: J423E
